10-methyl-3-hydroxy-dodecanoyl-ACP (cpd11509) in ModelSEED biochemistry

formula C24H45N2O9PRS, charge -1, mass 569.0

Formed in:
- NADPH + H+ + 10-methyl-3-oxo-dodecanoyl-ACP <=> NADP + 10-methyl-3-hydroxy-dodecanoyl-ACP (rxn05372, EC 1.1.1.0)
Consumed in:
- 10-methyl-3-hydroxy-dodecanoyl-ACP <=> H2O + 10-methyl-trans-dodec-2-enoyl-ACP (rxn05373, EC 4.2.1.0)